Relations of Homo sapiens C1QL4 in Comparative Toxicogenomics Database, through Pathway Commons

C1QL4 is affected by 5-aza-2'-deoxycytidine [PMID 23300844]; N(alpha)-methyl-L-tryptophan [PMID 31054353]; N-methyl-4-phenylpyridinium [PMID 24810058]; Resveratrol [PMID 23557933]; aldehyde [PMID 25014914]; aristolochic acid A [PMID 33212167]; atrazine [PMID 22378314]; benzo[a]pyrene [PMID 27901495, 32234424]; butanal [PMID 26079696]; cisplatin [PMID 23300844, 27392435]; ethylparaben [PMID 37690743]; nickel sulfate [PMID 22714537]; niclosamide [PMID 36318118]; pentanal [PMID 26079696]; propanal [PMID 26079696]; rotenone [PMID 29955902]; triclosan [PMID 30510588]; urethane [PMID 28818685]; valproic acid [PMID 29154799]; zoledronic acid [PMID 24714768].